Relations of Homo sapiens STC2 in Comparative Toxicogenomics Database, through Pathway Commons
Pathway Commons computed the links between genes from records about chemicals. Many just mean that two genes share a chemical or a treatment in the cited papers.

STC2 has its expression controlled by ESR1 [PMID 18310284]; ESR2 [PMID 18310284]; HIF1A [PMID 18394600]; NOG [PMID 27188386].
STC2 has its state changed by CES1 [PMID 18394600, 18499340].
STC2 is affected by (-)-epigallocatechin 3-gallate [PMID 22079256]; 1,1,1-Trichloro-2-(o-chlorophenyl)-2-(p-chlorophenyl)ethane [PMID 22609851]; 1-nitropyrene [PMID 19041380]; 17beta-estradiol [PMID 15757668, 16474171, 18492817, 19484750, 20660070, 21795739 and 6 more]; 2,3,7,8-tetrachlorodibenzodioxine [PMID 15328365, 16697128, 19933214, 20106945, 21570461, 21632981 and 8 more]; 3,3',4,4',5-pentachlorobiphenyl [PMID 23196670, 29947894]; 5-aza-2'-deoxycytidine [PMID 18394600, 23300844]; 5-azacytidine [PMID 19194470]; 8-Br-cAMP [PMID 22079614]; Arsenic Trioxide [PMID 26705709]; Bisphenol B [PMID 32387340]; CGP 52608 [PMID 28238834]; CH-223191 [PMID 29704546]; Copper [PMID 20971185, 24690739]; Delta(9)-tetrahydrocannabinol [PMID 26504004]; Didecyldimethylammonium [PMID 32763356]; Indeno[1,2,3-cd]pyrene [PMID 32251684]; Lithium [PMID 21092101]; N(alpha)-methyl-L-tryptophan [PMID 31054353]; N-methyl-4-phenylpyridinium [PMID 24810058, 28801915]; Nicotine [PMID 16949557]; S-(1,2-dichlorovinyl)-L-cysteine [PMID 33725128, 35811015]; Silver [PMID 26014281]; U0126 [PMID 20660070]; Zinc deficiency [PMID 18356318].
STC2 is affected by acrylamide [PMID 32763439]; afimoxifene [PMID 21233418]; aflatoxin B1 [PMID 20106945, 32234424]; all-trans-retinoic acid [PMID 18492817, 21934132, 23724009]; arachidonic acid [PMID 16704987]; aristolochic acid A [PMID 33212167]; avobenzone [PMID 31016361]; belinostat [PMID 27188386]; benzo[a]pyrene [PMID 20106945, 22178795, 26238291, 27901495]; bis(2-ethylhexyl) phthalate [PMID 31163220]; bisphenol A [PMID 16474171, 19490990, 25181051, 29275510, 30816183, 32156529 and 2 more]; bisphenol F [PMID 34831106]; butanal [PMID 26079696]; cadmium atom [PMID 21172416]; caffeine [PMID 35688186]; calcitriol [PMID 19918113]; cannabidiol [PMID 33244087]; carbamazepine [PMID 25979313]; chloropicrin [PMID 26352163]; cisplatin [PMID 21858171, 23300844]; copper(II) sulfate [PMID 19549813]; coumestrol [PMID 18310284]; crocidolite asbestos [PMID 18687144]; cyclosporin A [PMID 19159671, 19770486, 20106945, 21632981, 22147139, 25562108 and 2 more]; diethylstilbestrol [PMID 21658437, 36621641].
STC2 is affected by dimethylarsinous acid [PMID 23487506]; dioxygen [PMID 20042640, 20880076, 24403227, 26516004]; diphenylcyclopropenone [PMID 25236440]; diquat [PMID 21172416]; disodium selenite [PMID 24383545]; disulfiram [PMID 24690739]; dorsomorphin [PMID 27188386]; doxorubicin [PMID 30031762]; endosulfan [PMID 26159488]; enniatin [PMID 30227181, 36016515]; entinostat [PMID 26272509, 27188386]; estrogen [PMID 21233418]; ethanol [PMID 29432896]; formaldehyde [PMID 27664576]; genistein [PMID 16474171, 23019147]; hydrogen peroxide [PMID 32949572]; hydroquinone [PMID 23416264, 31256213]; iron dichloride [PMID 35984750]; ketoconazole [PMID 36621641]; lamivudine [PMID 15784690]; leflunomide [PMID 28988120]; lipopolysaccharide [PMID 35811015]; mercury dibromide [PMID 26272509, 27188386]; methylarsonous acid [PMID 23487506, 24625837]; methylmercury chloride [PMID 28001369].
STC2 is affected by mono(2-ethylhexyl) phthalate [PMID 36695872]; nickel atom [PMID 24768652]; nickel dichloride [PMID 17312168, 21455298]; niclosamide [PMID 36318118]; p-chloromercuribenzoic acid [PMID 27188386]; perfluorononanoic acid [PMID 32588087]; phenobarbital [PMID 19084549, 19159669]; phenylmercury acetate [PMID 26272509, 27188386]; picene [PMID 32251684]; piroxicam [PMID 21858171]; poly(ethylene glycol) [PMID 24888373]; polychlorobiphenyl [PMID 16474171, 21334430]; potassium chromate [PMID 22079256]; progesterone [PMID 18037150, 20660070]; prothioconazole [PMID 35048155]; quercetin [PMID 21632981]; raloxifene hydrochloride [PMID 16497877]; silicon dioxide [PMID 23806026, 25895662]; sodium arsenite [PMID 34032870, 37682722]; succimer [PMID 26378955]; sulindac [PMID 11906190]; sulindac sulfide [PMID 12734198]; sunitinib [PMID 31533062]; tamoxifen [PMID 15604281]; temozolomide [PMID 31758290].
STC2 is affected by tert-butyl hydroperoxide [PMID 15336504]; thapsigargin [PMID 22378314, 29453283]; thimerosal [PMID 27188386]; triacsin C [PMID 16704987]; trichostatin A [PMID 24935251, 26272509, 27188386]; triclosan [PMID 30510588]; troglitazone [PMID 19140230, 20846491, 21515302]; tunicamycin [PMID 22378314, 29453283, 36586010]; valproic acid [PMID 23179753, 29154799]; vorinostat [PMID 27188386]; zidovudine [PMID 15784690]; zoledronic acid [PMID 24714768].
STC2 is in a complex with HIF1A; RORA.